An enzyme

[Reaction]
4-methyl-5-nitrocatechol + NAD(P)H + H+ + O2 = 2-hydroxy-5-methylquinone + nitrite + NAD(P)+ + H2O

[Reactions in KEGG]
4-Methyl-5-nitrocatechol + NADPH + Oxygen + H+ <=> 2-Hydroxy-5-methylquinone + NADP+ + Nitrite + H2O (R09234)
4-Methyl-5-nitrocatechol + NADH + Oxygen + H+ <=> 2-Hydroxy-5-methylquinone + NAD+ + Nitrite + H2O (R11150)

[Substrates]
4-methyl-5-nitrocatechol; NADH; NADPH; H+; O2

[Products]
2-hydroxy-5-methylquinone; nitrite; NAD+; NADP+; H2O

[Pathways]
Nitrotoluene degradation (map00633)
Microbial metabolism in diverse environments (map01120)

This enzyme is 4-methyl-5-nitrocatechol 5-monooxygenase.
EC 1.14.13.210
Class: Oxidoreductases > Acting on paired donors, with incorporation or reduction of molecular oxygen > With NADH or NADPH as one donor, and incorporation of one atom of oxygen into the other donor
Systematic name: 4-methyl-5-nitrocatechol,NAD(P)H:oxygen 5-oxidoreductase (5-hydroxylating, nitrite-forming)
Also called: dntB (gene name); 4-methyl-5-nitrocatechol oxygenase; MNC monooxygenase

[Comment]
Contains FAD. The enzyme, isolated from the bacterium Burkholderia sp. DNT, can use both NADH and NADPH, but prefers NADPH. It has a narrow substrate range, but can also act on 4-nitrocatechol.

[Orthologs]
4-methyl-5-nitrocatechol 5-monooxygenase (dntB, K21683)

[History]
EC 1.14.13.210 created 2016

[References]
Haigler BE et al. Purification and sequence analysis of 4-methyl-5-nitrocatechol oxygenase from Burkholderia sp. strain DNT. J Bacteriol 178:6019-24 (1996) PMID:8830701
Leungsakul T et al. Protein engineering of the 4-methyl-5-nitrocatechol monooxygenase from Burkholderia sp. strain DNT for enhanced degradation of nitroaromatics. Appl Environ Microbiol 72:3933-9 (2006) PMID:16751499
